MNXR168537: reaction in the MetaNetX namespace

Reaction: a 2-acyl-sn-glycero-3-phosphoethanolamine (MNXM101606) + 1-O-acyl-N-(acetyl)-sphing-4-enine (MNXM150100) = N-(acetyl)-sphing-4-enine (MNXM1107513) + a 1,2-diacyl-sn-glycero-3-phosphoethanolamine (MNXM1108118)
Not balanced or not checked.
Compounds:
- a 2-acyl-sn-glycero-3-phosphoethanolamine (MNXM101606; chebi:65213), C6H13NO7P*, charge 0, SMILES [*]C(=O)O[C@H](CO)COP(=O)([O-])OCC[NH3+]
- 1-O-acyl-N-(acetyl)-sphing-4-enine (MNXM150100; chebi:84483), C21H38NO4*, charge 0, SMILES [*]C(=O)OC[C@H](NC(C)=O)[C@H](O)/C=C/CCCCCCCCCCCCC
- N-(acetyl)-sphing-4-enine (MNXM1107513; chebi:46979), C20H39NO3, charge 0, SMILES CCCCCCCCCCCCC/C=C/[C@@H](O)[C@H](CO)NC(C)=O
- a 1,2-diacyl-sn-glycero-3-phosphoethanolamine (MNXM1108118; chebi:64612), C7H12NO8P*2, charge 0, SMILES [*]C(=O)OC[C@H](COP(=O)([O-])OCC[NH3+])OC([*])=O

The same reaction in each source database:
- Rhea 44536: N-(acetyl)-sphing-4-enine + a 1,2-diacyl-sn-glycero-3-phosphoethanolamine = 1-O-acyl-N-(acetyl)-sphing-4-enine + a 2-acyl-sn-glycero-3-phosphoethanolamine
